Reaction: D-glycero-alpha-D-manno-heptose 1-phosphate (MNXM2657) + phosphate (MNXM9) = D-Glycero-D-manno-heptose 1,7-bisphosphate (MNXM731698) + H2O (WATER)
Not balanced or not checked.

The same reaction in each source database:
- ModelSEED: H2O + D-Glycero-D-manno-heptose 1,7-bisphosphate = Phosphate + 2 H+ + D-glycero-alpha-D-manno-Heptose 1-phosphate

Names: D-glycero-D-manno-heptose 1,7-bisphosphate phosphatase; GMHEPPA

Source identifiers: ModelSEED rxn30028
MetaNetX MNXR179119
